proline degradation II

Organism: Mus musculus
Source: MouseCyc (gene list; steps from MetaCyc)

Identifier: PWY-4561
Synonyms: proline catabolism
Pathway class: L-proline Degradation
Expected taxonomic range: Embryophyta
Evidence in the reference record: computational

Reaction steps:
1. L-proline + an oxidized electron carrier => (S)-1-pyrroline-5-carboxylate + a reduced two electron carrier (EC 1.5.99.8; RXN-7181)
2. (S)-1-pyrroline-5-carboxylate + NAD(P)+ + H2O => L-glutamate + NAD(P)H + H+ (EC 1.5.1.12; RXN-7183)

Genes (2): Prodh2, Prodh
